UBC13-UBE2V2 (UBC13-UBE2V2 (UBE2N-MMS2))
Signalling relations curated in SPIKE. Organism: Homo sapiens.
E2 ubiquitin ligase

- Complex with members: UBE2V2, UBE2N